Lipoprotein biosynthesis (diacylglyceryl transfer) in Bacillus anthracis

Class: Protein modification

Member: Phosphatidylglycerol--prolipoprotein diacylglyceryl transferase, gene lgt (BA_5391), UniProt Q81X52, EC 2.5.1.145
  L-cysteinyl-[prolipoprotein] + a 1,2-diacyl-sn-glycero-3-phospho-(1'-sn-glycerol) = an S-1,2-diacyl-sn-glyceryl-L-cysteinyl-[prolipoprotein] + sn-glycerol 1-phosphate + H(+) [RHEA:56712]
  Location: Cell membrane; Multi-pass membrane protein
  Function: Catalyzes the transfer of the diacylglyceryl group from phosphatidylglycerol to the sulfhydryl group of the N-terminal cysteine of a prolipoprotein, the first step in the formation of mature lipoproteins.
  Evidence for the pathway: by sequence model
